Gluconeogenesis in Cellvibrio japonicus (strain Ueda107) (Pseudomonas fluorescens subsp. cellulosa)

Class: Carbohydrate biosynthesis

Member: Fructose-1,6-bisphosphatase class 1, gene fbp (CJA_0183), UniProt B3PGC8, EC 3.1.3.11
  beta-D-fructose 1,6-bisphosphate + H2O = beta-D-fructose 6-phosphate + phosphate [RHEA:11064]
  Cofactors: Mg(2+)
  Location: Cytoplasm
  Evidence for the pathway: by sequence model
